Category: SLC27 family of fatty acid transporters
Organism: Homo sapiens
Source: scConnect, family

Members (6):
SLC27A1, SLC27A2, SLC27A3, SLC27A4, SLC27A5, SLC27A6